jinfukang (part 14 of 14)
Homo sapiens, Comparative Toxicogenomics Database, MeSH C544151

- [Cisplatin co-treated with jinfukang] results in increased expression of TSPAN15 mRNA (PMID 27392435)
- [Cisplatin co-treated with jinfukang] results in decreased expression of TSPAN2 mRNA (PMID 27392435)
- [Cisplatin co-treated with jinfukang] results in increased expression of TSPAN33 mRNA (PMID 27392435)
- [Cisplatin co-treated with jinfukang] results in increased expression of TSPAN7 mRNA (PMID 27392435)
- [Cisplatin co-treated with jinfukang] results in increased expression of TSPO mRNA (PMID 27392435)
- [Cisplatin co-treated with jinfukang] results in increased expression of TSR3 mRNA (PMID 27392435)
- [Cisplatin co-treated with jinfukang] results in decreased expression of TSSK2 mRNA (PMID 27392435)
- [Cisplatin co-treated with jinfukang] results in increased expression of TSSK3 mRNA (PMID 27392435)
- [Cisplatin co-treated with jinfukang] results in increased expression of TST mRNA (PMID 27392435)
- [Cisplatin co-treated with jinfukang] results in increased expression of TTC12 mRNA (PMID 27392435)
- [Cisplatin co-treated with jinfukang] results in decreased expression of TTC28 mRNA (PMID 27392435)
- [Cisplatin co-treated with jinfukang] results in decreased expression of TTC3P1 mRNA (PMID 27392435)
- [Cisplatin co-treated with jinfukang] results in decreased expression of TTC7B mRNA (PMID 27392435)
- [Cisplatin co-treated with jinfukang] results in increased expression of TTLL1 mRNA (PMID 27392435)
- [Cisplatin co-treated with jinfukang] results in decreased expression of TTLL11 mRNA (PMID 27392435)
- [Cisplatin co-treated with jinfukang] results in increased expression of TTLL6 mRNA (PMID 27392435)
- [Cisplatin co-treated with jinfukang] results in decreased expression of TTLL7 mRNA (PMID 27392435)
- [Cisplatin co-treated with jinfukang] results in increased expression of TTYH2 mRNA (PMID 27392435)
- [Cisplatin co-treated with jinfukang] results in increased expression of TTYH3 mRNA (PMID 27392435)
- [Cisplatin co-treated with jinfukang] results in increased expression of TUB mRNA (PMID 27392435)
- [Cisplatin co-treated with jinfukang] results in decreased expression of TUBA1A mRNA (PMID 27392435)
- [Cisplatin co-treated with jinfukang] results in decreased expression of TUBA1C mRNA (PMID 27392435)
- [Cisplatin co-treated with jinfukang] results in increased expression of TUBA3FP mRNA (PMID 27392435)
- [Cisplatin co-treated with jinfukang] results in decreased expression of TUBA4A mRNA (PMID 27392435)
- Cisplatin promotes the reaction [jinfukang results in decreased expression of TUBB2A mRNA] (PMID 27392435)
- jinfukang promotes the reaction [Cisplatin results in decreased expression of TUBB2A mRNA] (PMID 27392435)
- Cisplatin promotes the reaction [jinfukang results in decreased expression of TUBB2B mRNA] (PMID 27392435)
- jinfukang promotes the reaction [Cisplatin results in decreased expression of TUBB2B mRNA] (PMID 27392435)
- [Cisplatin co-treated with jinfukang] results in decreased expression of TUFT1 mRNA (PMID 27392435)
- [Cisplatin co-treated with jinfukang] results in increased expression of TWF2 mRNA (PMID 27392435)
- [Cisplatin co-treated with jinfukang] results in increased expression of TXN mRNA (PMID 27392435)
- [Cisplatin co-treated with jinfukang] results in decreased expression of TXNIP mRNA (PMID 27392435)
- Cisplatin promotes the reaction [jinfukang results in decreased expression of TXNL4B mRNA] (PMID 27392435)
- jinfukang promotes the reaction [Cisplatin results in decreased expression of TXNL4B mRNA] (PMID 27392435)
- [Cisplatin co-treated with jinfukang] results in decreased expression of TXNRD2 mRNA (PMID 27392435)
- [Cisplatin co-treated with jinfukang] results in increased expression of TYMSOS mRNA (PMID 27392435)
- [Cisplatin co-treated with jinfukang] results in increased expression of TYSND1 mRNA (PMID 27392435)
- [Cisplatin co-treated with jinfukang] results in decreased expression of UAP1 mRNA (PMID 27392435)
- [Cisplatin co-treated with jinfukang] results in increased expression of UAP1L1 mRNA (PMID 27392435)
- [Cisplatin co-treated with jinfukang] results in decreased expression of UBA6-DT mRNA (PMID 27392435)
- [Cisplatin co-treated with jinfukang] results in increased expression of UBAC2 mRNA (PMID 27392435)
- [Cisplatin co-treated with jinfukang] results in increased expression of UBE2D4 mRNA (PMID 27392435)
- [Cisplatin co-treated with jinfukang] results in increased expression of UBE2L6 mRNA (PMID 27392435)
- [Cisplatin co-treated with jinfukang] results in increased expression of UBE2T mRNA (PMID 27392435)
- [Cisplatin co-treated with jinfukang] results in decreased expression of UBL3 mRNA (PMID 27392435)
- [Cisplatin co-treated with jinfukang] results in increased expression of UBL7 mRNA (PMID 27392435)
- [Cisplatin co-treated with jinfukang] results in decreased expression of UBR3 mRNA (PMID 27392435)
- [Cisplatin co-treated with jinfukang] results in decreased expression of UBR5 mRNA (PMID 27392435)
- [Cisplatin co-treated with jinfukang] results in increased expression of UCP2 mRNA (PMID 27392435)
- [Cisplatin co-treated with jinfukang] results in decreased expression of UCP3 mRNA (PMID 27392435)
- [Cisplatin co-treated with jinfukang] results in increased expression of UGT1A7 mRNA (PMID 27392435)
- [Cisplatin co-treated with jinfukang] results in increased expression of UGT1A9 mRNA (PMID 27392435)
- [Cisplatin co-treated with jinfukang] results in increased expression of UGT2B7 mRNA (PMID 27392435)
- [Cisplatin co-treated with jinfukang] results in decreased expression of UHRF1 mRNA (PMID 27392435)
- [Cisplatin co-treated with jinfukang] results in increased expression of ULBP2 mRNA (PMID 27392435)
- [Cisplatin co-treated with jinfukang] results in increased expression of ULK3 mRNA (PMID 27392435)
- [Cisplatin co-treated with jinfukang] results in decreased expression of ULK4 mRNA (PMID 27392435)
- [Cisplatin co-treated with jinfukang] results in increased expression of UNC119 mRNA (PMID 27392435)
- [Cisplatin co-treated with jinfukang] results in decreased expression of UNC5CL mRNA (PMID 27392435)
- [Cisplatin co-treated with jinfukang] results in increased expression of UNC93B1 mRNA (PMID 27392435)
- [Cisplatin co-treated with jinfukang] results in increased expression of UNKL mRNA (PMID 27392435)
- [Cisplatin co-treated with jinfukang] results in decreased expression of UPK1A mRNA (PMID 27392435)
- [Cisplatin co-treated with jinfukang] results in decreased expression of UPP1 mRNA (PMID 27392435)
- [Cisplatin co-treated with jinfukang] results in increased expression of URB1-AS1 mRNA (PMID 27392435)
- [Cisplatin co-treated with jinfukang] results in decreased expression of URB2 mRNA (PMID 27392435)
- [Cisplatin co-treated with jinfukang] results in increased expression of USH1C mRNA (PMID 27392435)
- [Cisplatin co-treated with jinfukang] results in decreased expression of USP12 mRNA (PMID 27392435)
- [Cisplatin co-treated with jinfukang] results in increased expression of USP18 mRNA (PMID 27392435)
- [Cisplatin co-treated with jinfukang] results in decreased expression of USP2 mRNA (PMID 27392435)
- [Cisplatin co-treated with jinfukang] results in increased expression of USP27X mRNA (PMID 27392435)
- [Cisplatin co-treated with jinfukang] results in decreased expression of USP32P2 mRNA (PMID 27392435)
- [Cisplatin co-treated with jinfukang] results in increased expression of USP35 mRNA (PMID 27392435)
- [Cisplatin co-treated with jinfukang] results in decreased expression of USP43 mRNA (PMID 27392435)
- [Cisplatin co-treated with jinfukang] results in decreased expression of USP47 mRNA (PMID 27392435)
- [Cisplatin co-treated with jinfukang] results in decreased expression of USP53 mRNA (PMID 27392435)
- [Cisplatin co-treated with jinfukang] results in decreased expression of UTP14A mRNA (PMID 27392435)
- [Cisplatin co-treated with jinfukang] results in decreased expression of UTP20 mRNA (PMID 27392435)
- [Cisplatin co-treated with jinfukang] results in decreased expression of UTP23 mRNA (PMID 27392435)
- [Cisplatin co-treated with jinfukang] results in decreased expression of UTRN mRNA (PMID 27392435)
- [Cisplatin co-treated with jinfukang] results in increased expression of VAMP1 mRNA (PMID 27392435)
- [Cisplatin co-treated with jinfukang] results in increased expression of VAMP8 mRNA (PMID 27392435)
- [Cisplatin co-treated with jinfukang] results in increased expression of VANGL2 mRNA (PMID 27392435)
- Cisplatin promotes the reaction [jinfukang results in decreased expression of VAV1 mRNA] (PMID 27392435)
- jinfukang promotes the reaction [Cisplatin results in decreased expression of VAV1 mRNA] (PMID 27392435)
- [Cisplatin co-treated with jinfukang] results in increased expression of VCF1 mRNA (PMID 27392435)
- [Cisplatin co-treated with jinfukang] results in decreased expression of VCL mRNA (PMID 27392435)
- [Cisplatin co-treated with jinfukang] results in decreased expression of VCPKMT mRNA (PMID 27392435)
- [Cisplatin co-treated with jinfukang] results in increased expression of VDAC3 mRNA (PMID 27392435)
- [Cisplatin co-treated with jinfukang] results in increased expression of VEGFB mRNA (PMID 27392435)
- [Cisplatin co-treated with jinfukang] results in decreased expression of VEPH1 mRNA (PMID 27392435)
- [Cisplatin co-treated with jinfukang] results in increased expression of VESTAR mRNA (PMID 27392435)
- [Cisplatin co-treated with jinfukang] results in decreased expression of VGF mRNA (PMID 27392435)
- [Cisplatin co-treated with jinfukang] results in decreased expression of VGLL3 mRNA (PMID 27392435)
- [Cisplatin co-treated with jinfukang] results in decreased expression of VIP mRNA (PMID 27392435)
- [Cisplatin co-treated with jinfukang] results in increased expression of VMA22 mRNA (PMID 27392435)
- [Cisplatin co-treated with jinfukang] results in increased expression of VMAC mRNA (PMID 27392435)
- [Cisplatin co-treated with jinfukang] results in decreased expression of VPS13B mRNA (PMID 27392435)
- [Cisplatin co-treated with jinfukang] results in increased expression of VSIG1 mRNA (PMID 27392435)
- [Cisplatin co-treated with jinfukang] results in increased expression of VSIG10L mRNA (PMID 27392435)
- [Cisplatin co-treated with jinfukang] results in decreased expression of VSTM1 mRNA (PMID 27392435)
- [Cisplatin co-treated with jinfukang] results in decreased expression of VSX1 mRNA (PMID 27392435)
- [Cisplatin co-treated with jinfukang] results in decreased expression of VTI1A mRNA (PMID 27392435)
- [Cisplatin co-treated with jinfukang] results in increased expression of VWA1 mRNA (PMID 27392435)
- [Cisplatin co-treated with jinfukang] results in increased expression of VWA7 mRNA (PMID 27392435)
- [Cisplatin co-treated with jinfukang] results in increased expression of VWCE mRNA (PMID 27392435)
- [Cisplatin co-treated with jinfukang] results in decreased expression of VXN mRNA (PMID 27392435)
- [Cisplatin co-treated with jinfukang] results in decreased expression of WAPL mRNA (PMID 27392435)
- [Cisplatin co-treated with jinfukang] results in increased expression of WASHC2A mRNA (PMID 27392435)
- [Cisplatin co-treated with jinfukang] results in increased expression of WBP2 mRNA (PMID 27392435)
- [Cisplatin co-treated with jinfukang] results in decreased expression of WDFY3 mRNA (PMID 27392435)
- [Cisplatin co-treated with jinfukang] results in decreased expression of WDPCP mRNA (PMID 27392435)
- [Cisplatin co-treated with jinfukang] results in increased expression of WDR59 mRNA (PMID 27392435)
- [Cisplatin co-treated with jinfukang] results in increased expression of WDR81 mRNA (PMID 27392435)
- [Cisplatin co-treated with jinfukang] results in decreased expression of WDR90 mRNA (PMID 27392435)
- [Cisplatin co-treated with jinfukang] results in decreased expression of WEE1 mRNA (PMID 27392435)
- [Cisplatin co-treated with jinfukang] results in decreased expression of WFIKKN1 mRNA (PMID 27392435)
- [Cisplatin co-treated with jinfukang] results in increased expression of WFS1 mRNA (PMID 27392435)
- [Cisplatin co-treated with jinfukang] results in decreased expression of WHAMM mRNA (PMID 27392435)
- [Cisplatin co-treated with jinfukang] results in decreased expression of WIPF1 mRNA (PMID 27392435)
- [Cisplatin co-treated with jinfukang] results in increased expression of WIPI1 mRNA (PMID 27392435)
- [Cisplatin co-treated with jinfukang] results in increased expression of WNT11 mRNA (PMID 27392435)
- [Cisplatin co-treated with jinfukang] results in increased expression of WNT4 mRNA (PMID 27392435)
- [Cisplatin co-treated with jinfukang] results in decreased expression of WNT5A mRNA (PMID 27392435)
- [Cisplatin co-treated with jinfukang] results in decreased expression of WNT5B mRNA (PMID 27392435)
- [Cisplatin co-treated with jinfukang] results in increased expression of WNT7B mRNA (PMID 27392435)
- [Cisplatin co-treated with jinfukang] results in increased expression of WNT9A mRNA (PMID 27392435)
- [Cisplatin co-treated with jinfukang] results in decreased expression of WTIP mRNA (PMID 27392435)
- [Cisplatin co-treated with jinfukang] results in decreased expression of WWC1 mRNA (PMID 27392435)
- [Cisplatin co-treated with jinfukang] results in decreased expression of WWC2 mRNA (PMID 27392435)
- [Cisplatin co-treated with jinfukang] results in decreased expression of WWC3 mRNA (PMID 27392435)
- [Cisplatin co-treated with jinfukang] results in increased expression of WWP1 mRNA (PMID 27392435)
- [Cisplatin co-treated with jinfukang] results in decreased expression of XBP1 mRNA (PMID 27392435)
- [Cisplatin co-treated with jinfukang] results in increased expression of XDH mRNA (PMID 27392435)
- [Cisplatin co-treated with jinfukang] results in increased expression of XKR8 mRNA (PMID 27392435)
- [Cisplatin co-treated with jinfukang] results in decreased expression of XRN1 mRNA (PMID 27392435)
- [Cisplatin co-treated with jinfukang] results in decreased expression of XYLT1 mRNA (PMID 27392435)
- [Cisplatin co-treated with jinfukang] results in increased expression of XYLT2 mRNA (PMID 27392435)
- [Cisplatin co-treated with jinfukang] results in decreased expression of YAF2 mRNA (PMID 27392435)
- [Cisplatin co-treated with jinfukang] results in increased expression of YIF1A mRNA (PMID 27392435)
- [Cisplatin co-treated with jinfukang] results in increased expression of YPEL2 mRNA (PMID 27392435)
- [Cisplatin co-treated with jinfukang] results in increased expression of YPEL3 mRNA (PMID 27392435)
- [Cisplatin co-treated with jinfukang] results in decreased expression of YRDC mRNA (PMID 27392435)
- [Cisplatin co-treated with jinfukang] results in decreased expression of YTHDC1 mRNA (PMID 27392435)
- [Cisplatin co-treated with jinfukang] results in decreased expression of YWHAZ mRNA (PMID 27392435)
- [Cisplatin co-treated with jinfukang] results in decreased expression of ZBTB10 mRNA (PMID 27392435)
- [Cisplatin co-treated with jinfukang] results in increased expression of ZBTB16 mRNA (PMID 27392435)
- [Cisplatin co-treated with jinfukang] results in decreased expression of ZBTB20 mRNA (PMID 27392435)
- [Cisplatin co-treated with jinfukang] results in increased expression of ZBTB26 mRNA (PMID 27392435)
- [Cisplatin co-treated with jinfukang] results in increased expression of ZBTB32 mRNA (PMID 27392435)
- [Cisplatin co-treated with jinfukang] results in increased expression of ZBTB42 mRNA (PMID 27392435)
- [Cisplatin co-treated with jinfukang] results in decreased expression of ZC3H12B mRNA (PMID 27392435)
- [Cisplatin co-treated with jinfukang] results in increased expression of ZC3HAV1 mRNA (PMID 27392435)
- [Cisplatin co-treated with jinfukang] results in increased expression of ZDHHC12 mRNA (PMID 27392435)
- [Cisplatin co-treated with jinfukang] results in decreased expression of ZDHHC14 mRNA (PMID 27392435)
- [Cisplatin co-treated with jinfukang] results in increased expression of ZDHHC22 mRNA (PMID 27392435)
- [Cisplatin co-treated with jinfukang] results in increased expression of ZDHHC4 mRNA (PMID 27392435)
- [Cisplatin co-treated with jinfukang] results in increased expression of ZDHHC8 mRNA (PMID 27392435)
- [Cisplatin co-treated with jinfukang] results in increased expression of ZDHHC9 mRNA (PMID 27392435)
- Cisplatin promotes the reaction [jinfukang results in decreased expression of ZEB2 mRNA] (PMID 27392435)
- jinfukang promotes the reaction [Cisplatin results in decreased expression of ZEB2 mRNA] (PMID 27392435)
- [Cisplatin co-treated with jinfukang] results in decreased expression of ZFAND3 mRNA (PMID 27392435)
- [Cisplatin co-treated with jinfukang] results in decreased expression of ZFAS1 mRNA (PMID 27392435)
- [Cisplatin co-treated with jinfukang] results in decreased expression of ZFAT mRNA (PMID 27392435)
- [Cisplatin co-treated with jinfukang] results in decreased expression of ZFAT-AS1 mRNA (PMID 27392435)
- [Cisplatin co-treated with jinfukang] results in decreased expression of ZFHX4 mRNA (PMID 27392435)
- [Cisplatin co-treated with jinfukang] results in increased expression of ZFP14 mRNA (PMID 27392435)
- [Cisplatin co-treated with jinfukang] results in decreased expression of ZFP36L1 mRNA (PMID 27392435)
- [Cisplatin co-treated with jinfukang] results in increased expression of ZFP64 mRNA (PMID 27392435)
- [Cisplatin co-treated with jinfukang] results in increased expression of ZFP90 mRNA (PMID 27392435)
- [Cisplatin co-treated with jinfukang] results in increased expression of ZFYVE28 mRNA (PMID 27392435)
- [Cisplatin co-treated with jinfukang] results in decreased expression of ZHX2 mRNA (PMID 27392435)
- [Cisplatin co-treated with jinfukang] results in increased expression of ZMIZ1-AS1 mRNA (PMID 27392435)
- [Cisplatin co-treated with jinfukang] results in increased expression of ZMYM3 mRNA (PMID 27392435)
- [Cisplatin co-treated with jinfukang] results in decreased expression of ZMYM4 mRNA (PMID 27392435)
- [Cisplatin co-treated with jinfukang] results in decreased expression of ZMYM5 mRNA (PMID 27392435)
- [Cisplatin co-treated with jinfukang] results in increased expression of ZMYND8 mRNA (PMID 27392435)
- [Cisplatin co-treated with jinfukang] results in increased expression of ZNF114 mRNA (PMID 27392435)
- [Cisplatin co-treated with jinfukang] results in decreased expression of ZNF136 mRNA (PMID 27392435)
- [Cisplatin co-treated with jinfukang] results in decreased expression of ZNF143 mRNA (PMID 27392435)
- [Cisplatin co-treated with jinfukang] results in increased expression of ZNF18 mRNA (PMID 27392435)
- [Cisplatin co-treated with jinfukang] results in decreased expression of ZNF185 mRNA (PMID 27392435)
- [Cisplatin co-treated with jinfukang] results in increased expression of ZNF205-AS1 mRNA (PMID 27392435)
- [Cisplatin co-treated with jinfukang] results in decreased expression of ZNF207 mRNA (PMID 27392435)
- [Cisplatin co-treated with jinfukang] results in decreased expression of ZNF214 mRNA (PMID 27392435)
- [Cisplatin co-treated with jinfukang] results in increased expression of ZNF248 mRNA (PMID 27392435)
- [Cisplatin co-treated with jinfukang] results in decreased expression of ZNF264 mRNA (PMID 27392435)
- [Cisplatin co-treated with jinfukang] results in increased expression of ZNF280A mRNA (PMID 27392435)
- [Cisplatin co-treated with jinfukang] results in increased expression of ZNF30 mRNA (PMID 27392435)
- [Cisplatin co-treated with jinfukang] results in increased expression of ZNF32 mRNA (PMID 27392435)
- [Cisplatin co-treated with jinfukang] results in increased expression of ZNF33B mRNA (PMID 27392435)
- [Cisplatin co-treated with jinfukang] results in decreased expression of ZNF350 mRNA (PMID 27392435)
- [Cisplatin co-treated with jinfukang] results in increased expression of ZNF385A mRNA (PMID 27392435)
- [Cisplatin co-treated with jinfukang] results in decreased expression of ZNF385C mRNA (PMID 27392435)
- [Cisplatin co-treated with jinfukang] results in increased expression of ZNF414 mRNA (PMID 27392435)
- [Cisplatin co-treated with jinfukang] results in decreased expression of ZNF426 mRNA (PMID 27392435)
- [Cisplatin co-treated with jinfukang] results in decreased expression of ZNF431 mRNA (PMID 27392435)
- [Cisplatin co-treated with jinfukang] results in decreased expression of ZNF432 mRNA (PMID 27392435)
- [Cisplatin co-treated with jinfukang] results in increased expression of ZNF436-AS1 mRNA (PMID 27392435)
- [Cisplatin co-treated with jinfukang] results in decreased expression of ZNF438 mRNA (PMID 27392435)
- [Cisplatin co-treated with jinfukang] results in decreased expression of ZNF460 mRNA (PMID 27392435)
- [Cisplatin co-treated with jinfukang] results in decreased expression of ZNF461 mRNA (PMID 27392435)
- [Cisplatin co-treated with jinfukang] results in decreased expression of ZNF462 mRNA (PMID 27392435)
- [Cisplatin co-treated with jinfukang] results in decreased expression of ZNF474 mRNA (PMID 27392435)
- [Cisplatin co-treated with jinfukang] results in increased expression of ZNF483 mRNA (PMID 27392435)
- [Cisplatin co-treated with jinfukang] results in increased expression of ZNF488 mRNA (PMID 27392435)
- [Cisplatin co-treated with jinfukang] results in increased expression of ZNF500 mRNA (PMID 27392435)
- [Cisplatin co-treated with jinfukang] results in increased expression of ZNF506 mRNA (PMID 27392435)
- [Cisplatin co-treated with jinfukang] results in increased expression of ZNF512 mRNA (PMID 27392435)
- [Cisplatin co-treated with jinfukang] results in increased expression of ZNF524 mRNA (PMID 27392435)
- [Cisplatin co-treated with jinfukang] results in increased expression of ZNF540 mRNA (PMID 27392435)
- [Cisplatin co-treated with jinfukang] results in decreased expression of ZNF542P mRNA (PMID 27392435)
- [Cisplatin co-treated with jinfukang] results in decreased expression of ZNF543 mRNA (PMID 27392435)
- [Cisplatin co-treated with jinfukang] results in decreased expression of ZNF557 mRNA (PMID 27392435)
- [Cisplatin co-treated with jinfukang] results in increased expression of ZNF561-AS1 mRNA (PMID 27392435)
- [Cisplatin co-treated with jinfukang] results in decreased expression of ZNF562 mRNA (PMID 27392435)
- [Cisplatin co-treated with jinfukang] results in decreased expression of ZNF570 mRNA (PMID 27392435)
- [Cisplatin co-treated with jinfukang] results in increased expression of ZNF575 mRNA (PMID 27392435)
- [Cisplatin co-treated with jinfukang] results in decreased expression of ZNF582 mRNA (PMID 27392435)
- [Cisplatin co-treated with jinfukang] results in decreased expression of ZNF585A mRNA (PMID 27392435)
- [Cisplatin co-treated with jinfukang] results in increased expression of ZNF589 mRNA (PMID 27392435)
- [Cisplatin co-treated with jinfukang] results in decreased expression of ZNF608 mRNA (PMID 27392435)
- [Cisplatin co-treated with jinfukang] results in decreased expression of ZNF616 mRNA (PMID 27392435)
- [Cisplatin co-treated with jinfukang] results in decreased expression of ZNF627 mRNA (PMID 27392435)
- [Cisplatin co-treated with jinfukang] results in increased expression of ZNF643 mRNA (PMID 27392435)
- [Cisplatin co-treated with jinfukang] results in decreased expression of ZNF644 mRNA (PMID 27392435)
- [Cisplatin co-treated with jinfukang] results in decreased expression of ZNF669 mRNA (PMID 27392435)
- [Cisplatin co-treated with jinfukang] results in decreased expression of ZNF670 mRNA (PMID 27392435)
- [Cisplatin co-treated with jinfukang] results in decreased expression of ZNF678 mRNA (PMID 27392435)
- [Cisplatin co-treated with jinfukang] results in increased expression of ZNF688 mRNA (PMID 27392435)
- [Cisplatin co-treated with jinfukang] results in increased expression of ZNF692 mRNA (PMID 27392435)
- [Cisplatin co-treated with jinfukang] results in decreased expression of ZNF699 mRNA (PMID 27392435)
- [Cisplatin co-treated with jinfukang] results in increased expression of ZNF703 mRNA (PMID 27392435)
- [Cisplatin co-treated with jinfukang] results in decreased expression of ZNF704 mRNA (PMID 27392435)
- [Cisplatin co-treated with jinfukang] results in decreased expression of ZNF721 mRNA (PMID 27392435)
- [Cisplatin co-treated with jinfukang] results in increased expression of ZNF74 mRNA (PMID 27392435)
- [Cisplatin co-treated with jinfukang] results in increased expression of ZNF774 mRNA (PMID 27392435)
- [Cisplatin co-treated with jinfukang] results in decreased expression of ZNF776 mRNA (PMID 27392435)
- [Cisplatin co-treated with jinfukang] results in decreased expression of ZNF791 mRNA (PMID 27392435)
- [Cisplatin co-treated with jinfukang] results in increased expression of ZNF792 mRNA (PMID 27392435)
- [Cisplatin co-treated with jinfukang] results in increased expression of ZNF815P mRNA (PMID 27392435)
- [Cisplatin co-treated with jinfukang] results in decreased expression of ZNF827 mRNA (PMID 27392435)
- [Cisplatin co-treated with jinfukang] results in decreased expression of ZNF841 mRNA (PMID 27392435)
- [Cisplatin co-treated with jinfukang] results in increased expression of ZNF846 mRNA (PMID 27392435)
- [Cisplatin co-treated with jinfukang] results in decreased expression of ZNF853 mRNA (PMID 27392435)
- [Cisplatin co-treated with jinfukang] results in increased expression of ZNF883 mRNA (PMID 27392435)
- [Cisplatin co-treated with jinfukang] results in decreased expression of ZNHIT6 mRNA (PMID 27392435)
- [Cisplatin co-treated with jinfukang] results in decreased expression of ZRANB3 mRNA (PMID 27392435)
- [Cisplatin co-treated with jinfukang] results in decreased expression of ZSCAN12 mRNA (PMID 27392435)
- [Cisplatin co-treated with jinfukang] results in decreased expression of ZSCAN31 mRNA (PMID 27392435)
- [Cisplatin co-treated with jinfukang] results in decreased expression of ZSCAN5A mRNA (PMID 27392435)
- [Cisplatin co-treated with jinfukang] results in decreased expression of ZSWIM5 mRNA (PMID 27392435)
- [Cisplatin co-treated with jinfukang] results in decreased expression of ZSWIM6 mRNA (PMID 27392435)
- [Cisplatin co-treated with jinfukang] results in decreased expression of ZUP1 mRNA (PMID 27392435)
- [Cisplatin co-treated with jinfukang] results in increased expression of ZWINT mRNA (PMID 27392435)
- [Cisplatin co-treated with jinfukang] results in decreased expression of ZYX mRNA (PMID 27392435)
- Cisplatin promotes the reaction [jinfukang results in decreased expression of ZZEF1 mRNA] (PMID 27392435)
- jinfukang promotes the reaction [Cisplatin results in decreased expression of ZZEF1 mRNA] (PMID 27392435)

Effects on cell and tissue processes:
- AIFM2 protein promotes the reaction [[Cisplatin co-treated with jinfukang] results in increased positive regulation of apoptotic process], in Lung, Cell Line, Tumor (PMID 27392435)
- [Cisplatin co-treated with jinfukang] results in increased positive regulation of apoptotic process, in Lung, Cell Line, Tumor (PMID 27392435)
- Cisplatin promotes the reaction [jinfukang results in increased positive regulation of apoptotic process], in Lung, Cell Line, Tumor (PMID 27392435)
- jinfukang promotes the reaction [Cisplatin results in increased positive regulation of apoptotic process], in Lung, Cell Line, Tumor (PMID 27392435)
- jinfukang results in increased positive regulation of apoptotic process, in Lung, Cell Line, Tumor (PMID 27392435)
